MNXR206635: reaction in the MetaNetX namespace

Reaction: (9Z,12Z,15Z,18Z)-3-oxotetracosatetraenoyl-CoA (MNXM1102116) + H(+) (MNXM1) + NADPH (MNXM738702) = 3(S)-hydroxy-tetracosa-12,15,18,21-all-cis-tetraenoyl-CoA (MNXM1560352) + NADP(+) (MNXM5)
Mass and charge balanced.

The same reaction in each source database:
- VMH RE3154C: h + Nicotinamide adenine dinucleotide phosphate - reduced + 3-oxo-tetracosa-9,12,15,18-all-cis-tetraenoyl-CoA => Nicotinamide adenine dinucleotide phosphate + 3(S)-hydroxy-tetracosa-12,15,18,21-all-cis-tetraenoyl-CoA
- VMH RE3154R: h + Nicotinamide adenine dinucleotide phosphate - reduced + 3-oxo-tetracosa-9,12,15,18-all-cis-tetraenoyl-CoA => Nicotinamide adenine dinucleotide phosphate + 3(S)-hydroxy-tetracosa-12,15,18,21-all-cis-tetraenoyl-CoA
